IRAK1 Duplication in MECP2 Duplication Syndrome Does Not Increase Canonical NFKB–Induced Inflammation
IRAK1 Duplication in MECP2 Duplication Syndrome Does Not Increase Canonical NF-κB–Induced Inflammation. Ilona Gottschalk, et al. J Clin Immunol. 2022 Nov 2 ;43(2):421-439. PMC9628328, F1

Canonical pathway of NF-κB signaling. Upon binding of ligands, such as IL-1 to the IL-1R, LPS to TLR4, or diacylated lipopeptides like PAM2CSK4 to TLR2/6, the inflammatory signaling is mediated via the myddosome complex which consists of MyD88 and IRAK family kinases. MyD88 associates with IRAK4 via a homophilic interaction between their death domains. IRAK4 induces the phosphorylation of IRAK1. The hyperphosphorylated IRAK1 then dissociates from the complex and associates with TRAF6 to activate TAK-1/TAB complex. The latter enhances the activity of the IKK complex which then leads to phosphorylation and degradation of IκB. Thereby, NF-κB dimers such as p65 (RelA) and p50 are activated and migrate into the nucleus which results in gene transcription and the induction of inflammatory cytokines. (Adapted from Heller S, Kölsch U, Magg T, et al. T Cell Impairment Is Predictive for a Severe Clinical Course in NEMO Deficiency. J Clin Immunol. 2020;40(3):421–434. Used with permission.) IκBα, NF-κB inhibitor α; IKK, IκB kinase; IL-1R, interleukin-1 receptor; IRAK, interleukin-1 receptor–associated kinase; LPS, lipopolysaccharide; MyD88, myeloid differentiation primary response 88; TAB, TAK1-binding proteins; TAK-1, TGF-β–activated kinase 1; TLR, toll-like receptor; TRAF, TNF receptor–associated factor. The canonical NF-κB pathway can be disturbed through disease-causing mutations within multiple genes. Described correlations between phenotype and genotype are listed in the OMIM database (OMIM numbers: IκBα*164,008, IKKα*600,664, IKKβ*603,258, IKKγ*300,248, IRAK1*300,283, IRAK4*606,883, MyD88*602,170, p50*164,011, p65*164,014)

Automatic matches of the figure's words to Homo sapiens gene names (unchecked): TRAF6, TAB1, TAB2, TLR4, MYD88, TLR2, TLR6, IRAK1
Automatic matches of the figure's words to Mus musculus gene names (unchecked): Traf6, Tab1, Tab2, Myd88, Tlr2, Tlr6
